Activation, EGFR leads to Increase, Mucin production
Key event relationship 986, AOP-Wiki
Upstream event: Activation, EGFR
Downstream event: Increase, Mucin production

Taxa (evidence): human (high), mouse (high), rat (high)
Life stages: Adult (moderate)
Sex: Unspecific

Part of:
- EGFR Activation Leading to Decreased Lung Function (AOP 148)

Description:
Increased mucin production which leads to mucus hypersecretion in the airway epithelium is a key characteristic of many lung diseases, including chronic obstructive pulmonary disease (COPD), asthma and cystic fibrosis (Yoshida and Tuder 2007). In airways, major gel-forming secreted mucins MUC5AC and MUC5B are produced in specialized mucin-producing goblet cells. Epidermal growth factor receptor (EGFR)-mediated signalling has been identified as the key pathway that leads to increased mucin production (Burgel and Nadel 2004). Following ligand binding in response to wide variety of stimuli (such as bacterial or viral infections, oxidative stress, particulate matter, etc) EGFR undergoes receptor dimerization and autophosphorylation resulting in activation of downstream pathways that lead to increase in mucin gene expression as well as result in increased number of goblet cells (Vallath et al. 2014). The increase in goblet cell numbers is out of the scope of this KER. As a result of EGFR signalling activation, mucin (MUC5AC, MUC5B) gene and protein expression is increased in airway epithelial cells leading to mucus overproduction and hypersecretion. The relationship between EGFR activation and downstream increase in mucin production is well established in studies of numerous laboratories, and interference with the EGFR signalling represents great pharmacological potential for treatment of airway mucus hyperproduction (Lai and Rogers 2010; Burgel and Nadel 2004).

Evidence collection:
The relevant research articles supporting this KER were identified using keywords: “EGFR” AND “mucin” or “mucus”, or “MUC5AC”, or “MUC5B”. The studies that did not demonstrate involvement of EGFR in the increase of the mucin production by blocking EGFR signalling (e.g., chemicals, antibodies) were omitted as weak evidence. Given the ample evidence in numerous papers, the compilation here does not claim to contain the exhaustive list of the studies, nonetheless presents convincingly strong data pool to substantiate the strength of the KER. EGFR-mediated increase in mucin production is also discussed in reviews (Burgel and Nadel 2004; Nadel 2001).

Weight of evidence:
EGFR can be activated by bacterial infection, EGFR ligands, exposure to cigarette smoke and other sources of ROS, leading to increased mucin production via Ras/Raf-1/MEK/ERK-mediated activation of the Sp1 transcription factor, which can be suppressed at least partially in the presence of EGFR inhibitors (Sydlik et al., 2006; Casalino-Matsuda et al., 2006; Takeyama et al., 2008; Perrais et al., 2002; Hewson et al., 2004; Wu et al., 2007; Barbier et al., 2012; Lee et al., 2011).

Biological plausibility:
Numerous studies on different mammalian model systems conclusively demonstrate the positive role of EGFR activation in increased mucin expression. EGFR signalling upregulates the expression of mucin genes, such as MUC2 and MUC5AC, through activation of SP1 transcription factor (Y.C. Lee et al. 2011; Perrais et al. 2002). In addition, hypoxia inducible factor 1 subunit alpha (HIF1A) was also shown to be implicated in MUC5AC expression downstream of EGFR pathway (Yu, Li, et al. 2012). In one study, EGFR was shown to promote mucus production through antagonism with Claudin1 (Jia et al. 2021). Abundant evidence in studies from many laboratories suggests highly biologically plausible causal relationship between EGFR activation and increased mucin production.

Empirical evidence:
Below we list (not exhaustive) studies providing evidence of increase in mucin production as a result of EGFR activity.
- Stimulation of EGFR by its ligands, EGF and transforming growth factor alpha (TGFA), increases MUC5AC gene and protein expression. Pretreatment of cells with selective kinase inhibitors for EGFR (BIBX1522, AG1478, Compound 56) prevented the ligand-induced staining for MUC5AC protein (Takeyama et al. 1999). Ovalbumin sensitization resulted in EGFR protein expression and mucous glycoconjugate production (AB-PAS-positive staining) in rat airways which was inhibited by pretreatment with EGFR inhibitor BIBX1522 (Takeyama et al. 1999). The same research group has demonstrated upregulation in EGFR-mediated MUC5AC mRNA and protein production after cigarette smoke exposure in NCI-H292 cells and in vivo in Sprague-Dawley rats (Takeyama et al. 2001).
- IL13 treatment causes EGFR-dependent (diminished through EGFR-selective inhibitor BIBX1522 pretreatment) MUC5AC staining and AB/PAS-staining of mucous glycoconjugates in rat airway tissue (Shim et al. 2001).
- Instillation of agarose plugs on rat airways resulted in EGFR-dependent (diminished through EGFR-selective inhibitor BIBX1522 pretreatment) MUC5AC gene expression and mucus glycoconjugate production (H.M. Lee et al. 2000).
- Daily treatment of primary human bronchial epithelial cells with xanthine and xanthine oxidase for 3 days increased the levels of phosphorylated EGFR and induced expression of MUC5AC mRNA and protein. These responses could be at least partially prevented by pre-incubation with anti-EGFR antibodies and by tissue kallikrein (TK) inhibitor (TK processes pro-EGF) (Casalino-Matsuda, Monzón, and Forteza 2006).
- MUC5AC and MUC5B gene and protein expressions were induced in Mycoplasma pneumoniae M129 infection in human NCI-H292 cells, primary human bronchial epithelial cells and mouse airways. EGFR phosphorylation and thus signalling was induced by M. pneumoniae, and EGFR inhibition by AG1478 attenuated M. pneumonia-induced mucin overproduction (Hao et al. 2014).
- Chronic treatment with EGFR inhibitor gefitinib downregulated the expression of EGFR and markedly decreased the levels of MUC5AC in BALF of ovalbumin-challenged mice. The ovalbumin-induced mucus secretion was significantly ablated by chronic gefitinib treatment in mouse lung tissue (Song et al. 2016).
- TGFA increased MUC5AC protein production and mucous glycoconjugates in NCI-H292 cells, and pre-treatment with EGFR inhibitor AG1478 prevented the increase in the staining and MUC5AC production (Takeyama et al. 2008).
- Increased MUC5AC expression was seen in the tracheal epithelium of C57Bl/6 mice after instillation of PM2.5 (particulate matter with a diameter below 2.5 um). PM2.5 increased MUC5AC expression in human H292 lung cancer cells and primary human bronchial epithelial cells grown as monolayer. Pretreatment with EGFR inhibitor or neutralizing anti-EGFR antibody reduced this response (Val et al. 2012).
- Acrolein exposure of FVB/NJ mice increased lung MUC5AC RNA and protein levels. EGFR inhibitor erlotinib gavage after every exposure abolished this effect (Deshmukh et al. 2008).
- Infection of H292 cells with influenza A virus (IAV) resulted in increased EGFR phosphorylation. This was correlated with increases in MUC5AC gene and protein levels. Cell treatment with anti-EGFR antibody or EGFR inhibitor PD168393 abolished MUC5AC increase. EGFR ligand TGFA neutralization with a specific antibody ablated IAV-induced MUC5AC up-regulation (Barbier et al. 2012).
- Treatment of primary normal bronchial epithelial (NHBE) cells and HBE1 cell cultures with TCDD resulted in increased MUC5AC gene and protein levels. EGFR phosphorylation was also increased. TCDD-induced MUC5AC expression was significantly decreased when cells were pretreated with EGFR inhibitor AG1478 (Y.C. Lee et al. 2011).
- Treatment of NCI-H292 cells with EGFR ligands with EGF, TGFA or TNF increased MUC2 and MUC5AC promoter activity, mRNA levels, and apomucin expression. Pretreatment with EGFR inhibitor AG1478 resulted in complete inhibition of MUC2 and MUC5AC gene up-regulation by EGF and TGFA (Perrais et al. 2002).
- EGFR activation promoted mucus production in mice (Jia et al. 2021). EGFR inhibitor erlotinib decreased MUC5AC levels and mucus secretion in the HDM-induced asthma model (Jia et al. 2021).
- Virulence factor flagellin purified from human respiratory pathogen Pseudomonas aeruginosa increases MUC5AC mRNA and protein levels in 16HBE cells. Reactive oxygen species (involved in EGFR activation) scavenging, TGFA (EGFR ligand) neutralization with an antibody, TACE (metalloprotease involved in TGFA release) inhibition with TAPI-1, and treatment with EGFR neutralizing antibody which blocks EGFR ligand binding and inhibits EGFR phosphorylation, all decreased flagellin-induced MUC5AC production (Yu, Zhou, et al. 2012).
- Blastomyces dermatitidis increased MUC5AC and MUC5B levels in immortalized canine airway carcinoma (BACA) cells. B. dermatitidis also increased phosphorylation levels of EGFR in BACA cells. Pretreatment of BACA cells with EGFR inhibitor AG1478 before challenge by B. dermatitidis reduced expression of MUC5AC and MUC5B (Choi et al. 2021).
- Treatment of primary human lobar bronchial epithelial cells (HLBECs) with pine wood smoke particulate matter (WSPM; 2.5 μm and smaller fractions) increased EGFR phosphorylation levels. MUC5AC protein levels in the cells and MUC5AC secretion into media was also increased after pine WSPM treatment. In addition, pine WSPM induced MUC5AC expression in mouse airways and in primary human small airway epithelial cells (SAECs), immortalized HBEC-3KT cells, as well as human airway epithelial cell models from unique donors. Inhibition of EGFR AG1478 prevented pine WSPM-induced MUC5AC expression (Memon et al. 2020).
- Particulate matter (PM) treatment of human bronchial epithelial cells (HBECs) significantly upregulated MUC5AC expression. PM also increased the levels of EGFR ligand Amphiregulin (AREG) as well as EGFR phosphorylation. AREG silencing through siRNA alleviated PM-induced EGFR phosphorylation and mucus hypersecretion in HBECs, while exogenous AREG enhanced PM-induced EGFR pathway activation and mucus hypersecretion. EGFR inhibitor AG1478 pretreatment significantly inhibited MUC5AC expression in PM-stimulated HBECs (Wang et al. 2019).
- Exposure to wood smoke PM with a diameter less than 2.5um (WSPM2.5) increased MUC5AC production in the rat airways, primary human airway epithelial cells and the NCI-H292 cell line. EGFR-selective inhibitor AG1478 pretreatment prevented MUC5AC expression in NCI-H292 cells (Huang et al. 2017).
- In SARS-CoV-2-infected human bronchial epithelial (HBE) cultures MUC5B/MUC5AC gene expression peaked 7-14 days post inoculation, MUC5B protein levels were significantly up-regulated at day 14 and MUC5AC protein showed tendency of up-regulation. SARS-CoV-2 infection of HBE cultures induced expression of EGFR ligands (AREG, HBEGF). Inhibiting EGFR pathway with EGFR-tyrosine kinase inhibitor (Gefitinib) or with EGFR monoclonal antibody (Cetuximab) reduced SARS-CoV-2-induced MUC5B and MUC5AC gene expressions in HBE cultures (Kato et al. 2022).
- Lipopolysaccharide (LPS)-induced increases in MUC5AC mRNA and protein levels and increased Alcian blue/PAS staining in rat nasal epithelium were significantly inhibited by EGFR inhibitor AG1478 intranasal instillation (Takezawa et al. 2016).
- EGFR inhibitor AG1478 treatment of bronchial epithelial cell cultures from asthmatic children showed significant reductions in mucus (MUC5AC) secretion. In addition, bronchial epithelial cell cultures from asthmatic children differentiated in EGF-negative conditions had reduced mucus secretion compared to the cultures differentiated in the presence of EGF (Parker et al. 2015).
- LPS induces increased MUC5AC expression in human intrahepatic biliary epithelial cells (HIBECs). EGFR inhibitor AG1478 treatment inhibits LPS-induced MUC5AC overexpression (Liu et al. 2013).
- Cigarette smoke increased MUC5AC expression in immortalized human bronchial epithelial 16HBE cells. This increase was prevented by pretreatment with EGFR inhibitor gefitinib (Yu, Li, et al. 2012).

Uncertainties and inconsistencies:
A study carried out in three airway epithelial cell systems (normal human bronchial epithelial primary culture, immortalized normal bronchial epithelial cell line HBE1, and human lung adenocarcinoma cell line A549) showed increased MUC5AC and MUC5B expression via SP1-mediated mechanism whereby MUC5AC expression was diminished by EGFR inhibition, but MUC5B expression was not sensitive to EGFR inhibition (Yuan-Chen Wu et al. 2007).

Quantitative understanding:
Below we list some quantitative aspects of the response relationship.

Response-response relationship:
- Stimulation of EGFR by its ligands, 25 ng/ml EGF and 25 ng/ml TGFA, causes mucous glycoconjugate production in human pulmonary mucoepidermoid carcinoma cell line NCI-H292 (assessed by volume density of Alcian blue/periodic acid–Schiff (AB–PAS)). EGF and TGFA induce MUC5AC gene (Northern blot) and protein (ELISA) expression. Pretreatment of cells (30 min) with selective kinase inhibitors for EGFR (10 μg/ml BIBX1522, 10 μM AG1478, 10 μM Compound 56) prevented the ligand-induced staining for MUC5AC protein (Takeyama et al. 1999). Ovalbumin sensitization resulted in EGFR protein expression and mucous glycoconjugate production (AB-PAS-positive staining) in rat airways which was inhibited by pretreatment with EGFR inhibitor BIBX1522 (10 mg/kg, i.p.) (Takeyama et al. 1999). The same research group has demonstrated upregulation in EGFR-mediated MUC5AC mRNA and protein production after cigarette smoke exposure in NCI-H292 cells and in vivo in Sprague-Dawley rats (Takeyama et al. 2001).
- IL13 treatment causes EGFR-dependent (diminished through EGFR-selective inhibitor BIBX1522 pretreatment) MUC5AC staining and AB/PAS-staining of mucous glycoconjugates in rat airway tissue. 50 ng IL-13 were necessary to significantly raise the % mucin-expressing epithelial area above background (<10% in controls vs 15% in treated rats), and % mucin-expressing epithelial area was maximal at the highest tested concentration, 500 ng. Mechanistically, IL13 induced TNF expression in airway epithelium and infiltrating neutrophils through IL8-like chemoattractant. TNF subsequently induced EGFR expression (Shim et al. 2001).
- Instillation of agarose plugs (0.7- to 0.8-mm diameter 4% agarose type II medium electroendosmosis in PBS) on rat airways resulted in EGFR-dependent (diminished through EGFR-selective inhibitor BIBX1522 pretreatment) mucus glycoconjugate production and MUC5AC gene expression. Mechanistically, agarose plugs caused TNF release in the airway epithelium and inflammatory cells, thus inducing EGFR (H.M. Lee et al. 2000).
- Daily treatment of primary human bronchial epithelial cells with 0.6 mM xanthine and 0.5 units xanthine oxidase for 3 days nearly doubled the levels of phosphorylated EGFR and increased expression of MUC5AC mRNA by approx. 2-fold and that of MUC5AC protein by ca. 30%. These responses could be at least partially prevented by pre-incubation with anti-EGFR antibodies and by tissue kallikrein (TK) inhibitor (TK processes pro-EGF) (Casalino-Matsuda, Monzón, and Forteza 2006).
- MUC5AC and MUC5B gene and protein expressions were induced in Mycoplasma pneumoniae M129 infection in human NCI-H292 cells, primary human bronchial epithelial cells and mouse airways. EGFR phosphorylation and thus signalling was induced by M. pneumoniae, and EGFR inhibition (10uM AG1478) attenuated M. pneumonia-induced mucin overproduction (Hao et al. 2014).
- Chronic treatment with EGFR inhibitor gefitinib (50 mg/kg, for 12 h each day, days 14-20) downregulated the expression of EGFR and markedly decreased the levels of MUC5AC (ELISA) in BALF of ovalbumin-challenged mice. The ovalbumin-induced mucus secretion (PAS staining) was significantly ablated by chronic gefitinib treatment in mouse lung tissue (Song et al. 2016).
- TGFA increased MUC5AC protein production and the Alcian blue/PAS staining (mucous glycoconjugates) in NCI-H292 cells within 24 h, and pre-treatment with EGFR inhibitor AG1478 (10uM) prevented the increase in the staining and MUC5AC production (Takeyama et al. 2008).
- Increased MUC5AC expression (ca. 5-fold) was seen in the tracheal, but not the lung epithelium of C57Bl/6 mice 48 h after instillation of PM2.5 (particulate matter with a diameter below 2.5 um). This effect was significant with 50 µg, but not with 10 µg PM2.5. PM2.5 dose-dependently increased MUC5AC expression in human H292 lung cancer cells and primary human bronchial epithelial cells grown as monolayer, with significant increases of ca. 10- and 8-fold above that of control at PM2.5 concentrations > 5 µg/cm2. At a concentration of 10 µg/cm2, MUC5AC mRNA level in H292 cells peaked at >30 times that of control after 24 h of treatment. When primary bronchial epithelial cells differentiated the air-liquid interface were treated with PM2.5, MUC5AC expression also increased in a dose-dependent manner. However, 10 µg/cm2 PM2.5 were necessary to induce a significant, maximal response (ca. 3-fold increase), and pretreatment with 10 µM AG1478 or 0.5 µg/µL neutralizing anti-EGFR antibody reduced this response by ca. 50% (Val et al. 2012).
- Acrolein exposure of FVB/NJ mice at 2 ppm for 6 h per day, 5 days a week, for 4 weeks increased lung MUC5AC RNA and protein levels approx. 4-fold. Gavage of 100 mg/kg EGFR inhibitor erlotinib after every exposure abolished this effect (Deshmukh et al. 2008).
- Infection of H292 cells with influenza A virus (IAV) at MOI=1 resulted in increased EGFR phosphorylation, peaking at 24 h. This was correlated with activation of ERK and Sp1 and increases in MUC5AC gene and protein levels. Cell treatment with anti-EGFR antibody or EGFR inhibitor PD168393 abolished MUC5AC increase. EGFR ligand TGFA neutralization with a specific antibody ablated IAV-induced MUC5AC up-regulation (Barbier et al. 2012).
- Treatment of primary normal bronchial epithelial (NHBE) cells and HBE1 cell cultures with 10 nM TCDD resulted in increased MUC5AC gene and protein levels. EGFR, ERK, p38 MAPK phosphorylation was also increased. TCDD-induced MUC5AC expression was significantly decreased when cells were pretreated with EGFR inhibitor AG1478, MEK/ERK inhibitor PD98059, and p38 inhibitor SB203580. SP1 involvement was demonstrated by treatment with the Sp1 inhibitor mithramycin A (Y.C. Lee et al. 2011).
- Treatment of NCI-H292 cells with EGFR ligands with EGF (25 ng/ml), TGFA (20 ng/ml), or TNF (40 ng/ml) resulted in increase of MUC2 and MUC5AC promoter activity, mRNA levels, and apomucin expression. Pretreatment with EGFR inhibitor AG1478 resulted in complete inhibition of MUC2 and MUC5AC gene up-regulation by EGF and TGFA. Mechanistically, EGF and TGFA-induced increases in MUC2 and MUC5AC were mediated by Sp1 on transcriptional level (Perrais et al. 2002).
- Jia and colleagues demonstrated that EGFR activation promotes mucus production and exacerbates asthma in mice through Claudin1 (CLDN1) decrease (Jia et al. 2021). Claudin1 knockdown promoted MUC5AC gene and protein expression in human bronchial epithelial 16HBE cells, ALI cultures, and exacerbated house dust mite (HDM)-induced asthma in mice (notably, increased MUC5AC protein levels and mucus secretion). EGFR ligand HBEGF (heparin binding EGF like growth factor) significantly decreased mRNA levels of CLDN1 in 16HBE cells and promoted MUC5AC expression which was reversed by CLDN1 overexpression. EGFR inhibitor erlotinib restored the expression of CLDN1 and decreased MUC5AC levels and mucus secretion in the HDM-induced asthma model (Jia et al. 2021).
- Virulence factor flagellin purified from human respiratory pathogen Pseudomonas aeruginosa increases MUC5AC mRNA and protein levels in a concentration-dependent manner reaching a peak at 10 ug/ml in 16HBE cells. Reactive oxygen species (involved in EGFR activation) scavenging, TGFA (EGFR ligand) neutralization with an antibody, TACE (metalloprotease involved in TGFA release) inhibition with TAPI-1, and treatment with EGFR neutralizing antibody which blocks EGFR ligand binding and inhibits EGFR phosphorylation, all decreased flagellin-induced MUC5AC production (Yu, Zhou, et al. 2012).
- Blastomyces dermatitidis–infected canine and Histoplasma capsulatum–infected feline airway epithelia exhibited increased expression of mucins MUC5AC and MUC5B which was inversely correlated with expression of FOXA2. Similarly, B. dermatitidis increased mucins and reduced FOXA2 in immortalized canine airway carcinoma (BACA) cells. B. dermatitidis also increased phosphorylation levels of EGFR, AKT and ERK1/2 in BACA cells. Pretreatment of BACA cells with inhibitors of EGFR (AG1478), AKT (LY294002), and ERK1/2 (PD98059) before challenge by B. dermatitidis reduced expression of MUC5AC and MUC5B and restored the expression of FOXA2, indicating that pulmonary blastomycosis activates both EGFR-ERK1/2 and EGFR–AKT signalling pathways leading to FOXA2 suppression and excessive mucus production (Choi et al. 2021).
- Treatment of primary human lobar bronchial epithelial cells (HLBECs) with pine wood smoke particulate matter (WSPM; 2.5 μm and smaller fractions) for 24 h induced MUC5AC expression 20–30-fold. MUC5AC protein levels in the cells and MUC5AC secretion into media was also increased after pine WSPM treatment. In addition, pine WSPM induced MUC5AC expression in mouse airways and in primary human small airway epithelial cells (SAECs), immortalized HBEC-3KT cells, as well as human airway epithelial cell models from unique donors. At 6 h after pine WSPM treatment, increased EGFR phosphorylation was observed in HLBECs. Transcript abundance of EGFR ligands EPGN and HB-EGF was increased up to approximately 20- and 2.5-fold, respectively, in 24 h following pine WSPM treatment. Inhibition of EGFR with 10 uM AG1478 prevented pine WSPM-induced MUC5AC expression. Inhibitor treatments of GSK3β (TWS119) and p38 MAPK (PD16936) also effectively inhibited WSPM-induced MUC5AC expression suggesting p38 MAPK and GSK3β implication downstream of EGFR (Memon et al. 2020).
- Particulate matter (PM (50, 100, and 300 μg/cm3)) treatment of human bronchial epithelial cells (HBECs) over 24 h significantly and dose-dependently upregulated MUC5AC expression. PM also increased the levels of EGFR ligand Amphiregulin (AREG) as well as EGFR and AKT/ERK phosphorylation. AREG silencing through siRNA alleviated PM-induced EGFR (and AKT, ERK) phosphorylation and mucus hypersecretion in HBECs, while exogenous AREG enhanced PM-induced EGFR/AKT/ERK pathway activation and mucus hypersecretion. EGFR inhibitor AG1478 pretreatment significantly inhibited EGFR-AKT/ERK pathway activation and MUC5AC expression in PM-stimulated HBECs (Wang et al. 2019).
- Yet another study on effect of wood smoke PM with a diameter less than 2.5um (WSPM2.5), show increase in MUC5AC production in the rat airways, primary human airway epithelial cells and the NCI-H292 cell line. EGFR-selective inhibitor AG1478 pretreatment prevented MUC5AC expression in NCI-H292 cells (Huang et al. 2017).
- MUC5B and variably MUC5AC RNA levels were increased in both proximal and distal airways in COVID-19 autopsy lungs. MUC5B-dominated mucus accumulation was observed in bronchioles, microcysts, and in damaged lung alveolar spaces in 90% of COVID-19 subjects. In SARS-CoV-2-infected human bronchial epithelial (HBE) cultures MUC5B/MUC5AC gene expression peaked 7-14 days post inoculation, MUC5B protein levels were significantly up-regulated at day 14 and MUC5AC protein showed tendency of up-regulation. SARS-CoV-2 infection of HBE cultures induced expression of EGFR ligands (AREG, HBEGF). Inhibiting EGFR pathway with EGFR-tyrosine kinase inhibitor (Gefitinib) or with EGFR monoclonal antibody (Cetuximab) reduced SARS-CoV-2-induced MUC5B and MUC5AC gene expressions in HBE cultures (Kato et al. 2022).
- LPS-induced increases in MUC5AC mRNA and protein levels and increased Alcian blue/PAS staining in rat nasal epithelium were significantly inhibited by EGFR inhibitor AG1478 intranasal instillation (Takezawa et al. 2016).
- EGFR inhibitor AG1478 treatment of bronchial epithelial cell cultures from asthmatic children showed significant reductions in mucus (MUC5AC) secretion. In addition, bronchial epithelial cell cultures from asthmatic children differentiated in EGF-negative conditions had reduced mucus secretion compared to the cultures differentiated in the presence of EGF (Parker et al. 2015).
- Treatment with 100 μg/mL of LPS for 24 h increased MUC5AC protein and phosphorylated EGFR levels in HIBECs. LPS-induced MUC5AC overexpression was significantly inhibited by treatment with 10 μg/mL of EGFR inhibitor AG1478 (Liu et al. 2013).
- Cigarette smoke treatment (9 puffs) for 24 hours increased MUC5AC expression in 16HBE cells in a HIF1A-dependent manner. HIF1A knockdown with specific siRNA significantly inhibited cigarette smoke‐induced MUC5AC mRNA and protein increase. EGFR inhibitor gefitinib inhibited cigarette smoke‐induced HIF1A production and HIF1A activity, and decreased MUC5AC mRNA and protein levels in a concentration‐dependent manner (Yu, Li, et al. 2012).

Time scale:
In many studies the measurements of EGFR activity and mucin levels were routinely done simultaneously at same time points after stressor introduction. Several examples below demonstrate that various stressors or EGFR ligands increase mucin levels as early as 12 hour time-point, usually reaching higher levels of expression at later time-points such as 24 hours.
- EGF (25 ng/ml) alone or TGFα (25 ng/ml) alone caused an ≈2-fold increase in MUC5AC protein production (ELISA) in NCI-H292 cells (routinely done 12 or 24 hours). Incubation with EGF or TGFα increased MUC5AC gene expression beginning at 12 h and reaching a maximum at 24 h (Takeyama et al. 1999).
- IL13 treatment caused MUC5AC staining and Alcian blue-PAS -positive staining of mucous glycoconjugates in rat airway tissue after IL13 instillation. EGFR protein staining started to occur at 16h and increased at 24h. Similarly, AB/PAS staining was clearly detectable at 16h and reached higher levels at 24h (Shim et al. 2001).
- Instillation of agarose plugs on rat airways resulted in EGFR-dependent mucus glycoconjugate production and MUC5AC gene expression detectable as early as 24 h and greatest 72 h after instillation. Authors also show a clearly detected immunostaining with an antibody to EGFR in cells that stained positively with AB/PAS (H.M. Lee et al. 2000).
- M. pneumoniae M129 infection led to respectively 6.8- and 5-fold increase in mucins MUC5AC and MUC5B in NHBE cells after 18h of infection. In NCI-H292 cells exposure to M. pneumoniae M129 for 18h stimulated MUC5AC and MUC5B expressions to 2.9- and 3-fold, respectively. Phosphorylated EGFR was also detected at the 18h postinfection in NCI-H292 cells. After 3 days of infection with M. pneumoniae, the conducting airways of mice displayed mucus hypersecretion with 8.8-fold higher expression of MUC5AC and 9.4-fold higher levels of MUC5B protein (Hao et al. 2014).
- Infection of NCI-H292 cells with influenza A virus at MOI=1 resulted in increased EGFR phosphorylation (and related MUC5AC increase), peaking at 24 h (Barbier et al. 2012).
- Treatment of NCI-H292 cells with EGF (25 ng/ml), TGFA (20 ng/ml), or TNF (40 ng/ml) resulted in EGFR-dependent increases of MUC2 and MUC5AC promoter activity, mRNA levels, and apomucin expression assessed at 24 hours (Perrais et al. 2002).
- Daily intranasal insitillation of 0.1 mg LPS (E.coli 0111:B4) for 3 consecutive days increased rat nasal epithelium mucus production which was inhibited by intranasal instillation of 10 mg/kg AG1478 (Takezawa et al. 2016).
The following studies show that EGFR activation (upstream KE) occurs earlier than mucin expression (downstream KE), complying with temporal concordance terms of upstream KE occurring before downstream KE.
- Treatment of NHBE cells with 10 nM TCDD resulted in significantly increased EGFR phosphorylation after 30 min. TCDD treatment led to a time-dependent increase in MUC5AC promoter activity, peaking between 6 and 12 h. The results demonstrate that TCDD activates EGFR within 30 minutes, activates downstream ERK and p38 within 3–4 hours, followed by Sp1 phosphorylation increase at 4–6 hours, leading to increase in MUC5AC transcription (Y.C. Lee et al. 2011).
- At a concentration of 10 µg/cm2 PM2.5, MUC5AC mRNA level in NCI-H292 cells peaked at >30 times that of control after 24h of treatment and decreased to approx. 20-fold that of control at 36h; the increase after 8h time point was not significant. EGFR ligand AREG release was significantly induced by 10 µg/cm2 PM2.5 from 8h of exposure to 36h. AREG ligand was tested alone and shown to induce MUC5AC expression at concentrations found in the supernatants of PM2.5-treated cells after 24h exposure (Val et al. 2012).
- Treatment of primary HLBECs with pine wood smoke particulate matter (WSPM) for 24 h induced MUC5AC expression 20–30-fold, earlier time-points were not tested. EGFR phosphorylation was already increased following pine WSPM treatment at 6 h (but not at 2 h). The mRNA expression of EGFR ligands EPGN and HB-EGF rapidly increased within 2–4 h of pine WSPM exposure, and HLBEC treatment with EPGN and HB-EGF induced MUC5AC expression, albeit to a lesser degree than pine WSPM (Memon et al. 2020).
- HBEC treatment with particulate matter (PM) for 24 h significantly induced MUC5AC expression through EGFR/AKT/ERK pathway whereby EGFR phosphorylation increase was observed at 15 minutes after PM treatment and reached highest levels at 1 hour post-treatment. However, MUC5AC levels were not measured at earlier time-points (Wang et al. 2019).

Feedback loops:
Wood smoke particulate matter with a diameter less than 2.5um (WSPM2.5) induced MUC5AC production in the rat airways, primary human airway epithelial cells and the NCI-H292 cell line. Mechanistic investigation in NCI-H292 cells showed that MUC5AC production occurs through amphiregulin (AREG)-EGFR-ERK signalling (a. AREG neutralization suppressed most of the WSPM2.5-induced EGFR and ERK phosphorylation, b. pretreatment with EGFR-selective inhibitor AG1478 abolished ERK activation and MUC5AC expression, c. ERK–selective inhibitor PD98059 pretreatment inhibited WSPM2.5-induced MUC5AC expression). In turn, AREG-EGFR-ERK pathway activation was shown to contribute to the de novo synthesis of AREG (a. pretreatment with AG1478 or PD98059 significantly reduced WSPM2.5-induced AREG mRNA expression and AREG release, b. exogenous AREG treatment increased AREG mRNA expression, an effect that was inhibited in the presence of AG1478 or PD98059). Thus this positive feedback loop sustains mucus production (Huang et al. 2017).

Taxonomic applicability:
EGFR activation leading to mucus hypersecretion was shown in human primary and cultured airway epithelial cell models (Casalino-Matsuda, Monzón, and Forteza 2006; Y.C. Lee et al. 2011; Takeyama et al. 1999; Val et al. 2012), in mouse (Deshmukh et al. 2008; Song et al. 2016), rat (H.M. Lee et al. 2000; Shim et al. 2001), canine and feline respiratory epithelium (Choi et al. 2021).

References:
Barbier, D., I. Garcia-Verdugo, J. Pothlichet, R. Khazen, D. Descamps, K. Rousseau, D. Thornton, M. Si-Tahar, L. Touqui, M. Chignard, and J. M. Sallenave. 2012. "Influenza A induces the major secreted airway mucin MUC5AC in a protease-EGFR-extracellular regulated kinase-Sp1-dependent pathway." Am J Respir Cell Mol Biol 47 (2): 149-57. https://doi.org/10.1165/rcmb.2011-0405OC.
Burgel, P. R., and J. A. Nadel. 2004. "Roles of epidermal growth factor receptor activation in epithelial cell repair and mucin production in airway epithelium." Thorax 59 (11): 992-6. https://doi.org/10.1136/thx.2003.018879.
Casalino-Matsuda, S. M., M. E. Monzón, and R. M. Forteza. 2006. "Epidermal growth factor receptor activation by epidermal growth factor mediates oxidant-induced goblet cell metaplasia in human airway epithelium." Am J Respir Cell Mol Biol 34 (5): 581-91. https://doi.org/10.1165/rcmb.2005-0386OC.
Choi, W., A. X. Yang, A. Sieve, S. H. Kuo, S. Mudalagiriyappa, M. Vieson, C. W. Maddox, S. G. Nanjappa, and G. W. Lau. 2021. "Pulmonary Mycosis Drives Forkhead Box Protein A2 Degradation and Mucus Hypersecretion through Activation of the Spleen Tyrosine Kinase-Epidermal Growth Factor Receptor-AKT/Extracellular Signal-Regulated Kinase 1/2 Signaling." Am J Pathol 191 (1): 108-130. https://doi.org/10.1016/j.ajpath.2020.09.013.
Deshmukh, H. S., C. Shaver, L. M. Case, M. Dietsch, S. C. Wesselkamper, W. D. Hardie, T. R. Korfhagen, M. Corradi, J. A. Nadel, M. T. Borchers, and G. D. Leikauf. 2008. "Acrolein-activated matrix metalloproteinase 9 contributes to persistent mucin production." Am J Respir Cell Mol Biol 38 (4): 446-54. https://doi.org/10.1165/rcmb.2006-0339OC.
Hao, Y., Z. Kuang, J. Jing, J. Miao, L. Y. Mei, R. J. Lee, S. Kim, S. Choe, D. C. Krause, and G. W. Lau. 2014. "Mycoplasma pneumoniae modulates STAT3-STAT6/EGFR-FOXA2 signaling to induce overexpression of airway mucins." Infect Immun 82 (12): 5246-55. https://doi.org/10.1128/iai.01989-14.
Huang, L., J. Pu, F. He, B. Liao, B. Hao, W. Hong, X. Ye, J. Chen, J. Zhao, S. Liu, J. Xu, B. Li, and P. Ran. 2017. "Positive feedback of the amphiregulin-EGFR-ERK pathway mediates PM2.5 from wood smoke-induced MUC5AC expression in epithelial cells." Sci Rep 7 (1): 11084. https://doi.org/10.1038/s41598-017-11541-1.
Jia, Z., K. Bao, P. Wei, X. Yu, Y. Zhang, X. Wang, X. Wang, L. Yao, L. Li, P. Wu, W. Yuan, S. Wang, J. Zheng, Y. Hua, and M. Hong. 2021. "EGFR activation-induced decreases in claudin1 promote MUC5AC expression and exacerbate asthma in mice." Mucosal Immunol 14 (1): 125-134. https://doi.org/10.1038/s41385-020-0272-z.
Kato, T., T. Asakura, C. E. Edwards, H. Dang, Y. Mikami, K. Okuda, G. Chen, L. Sun, R. C. Gilmore, P. Hawkins, G. De la Cruz, M. R. Cooley, A. B. Bailey, S. M. Hewitt, D. S. Chertow, A. C. Borczuk, S. Salvatore, F. J. Martinez, L. B. Thorne, F. B. Askin, C. Ehre, S. H. Randell, W. K. O'Neal, R. S. Baric, and R. C. Boucher. 2022. "Prevalence and Mechanisms of Mucus Accumulation in COVID-19 Lung Disease." Am J Respir Crit Care Med. https://doi.org/10.1164/rccm.202111-2606OC.
Lai, H. Y., and D. F. Rogers. 2010. "Mucus hypersecretion in asthma: intracellular signalling pathways as targets for pharmacotherapy." Curr Opin Allergy Clin Immunol 10 (1): 67-76. https://doi.org/10.1097/ACI.0b013e328334643a.
Lee, H. M., K. Takeyama, K. Dabbagh, J. A. Lausier, I. F. Ueki, and J. A. Nadel. 2000. "Agarose plug instillation causes goblet cell metaplasia by activating EGF receptors in rat airways." Am J Physiol Lung Cell Mol Physiol 278 (1): L185-92. https://doi.org/10.1152/ajplung.2000.278.1.L185.
Lee, Y. C., K. L. Oslund, P. Thai, S. Velichko, T. Fujisawa, T. Duong, M. S. Denison, and R. Wu. 2011. "2,3,7,8-Tetrachlorodibenzo-p-dioxin-induced MUC5AC expression: aryl hydrocarbon receptor-independent/EGFR/ERK/p38-dependent SP1-based transcription." Am J Respir Cell Mol Biol 45 (2): 270-6. https://doi.org/10.1165/rcmb.2010-0313OC.
Liu, Z., F. Tian, X. Feng, Y. He, P. Jiang, J. Li, F. Guo, X. Zhao, H. Chang, and S. Wang. 2013. "LPS increases MUC5AC by TACE/TGF-α/EGFR pathway in human intrahepatic biliary epithelial cell." Biomed Res Int 2013: 165715. https://doi.org/10.1155/2013/165715.
Memon, T. A., N. D. Nguyen, K. L. Burrell, A. F. Scott, M. Almestica-Roberts, E. Rapp, C. E. Deering-Rice, and C. A. Reilly. 2020. "Wood Smoke Particles Stimulate MUC5AC Overproduction by Human Bronchial Epithelial Cells Through TRPA1 and EGFR Signaling." Toxicol Sci 174 (2): 278-290. https://doi.org/10.1093/toxsci/kfaa006.
Nadel, J. A. 2001. "Role of epidermal growth factor receptor activation in regulating mucin synthesis." Respir Res 2 (2): 85-9. https://doi.org/10.1186/rr43.
Parker, J. C., I. Douglas, J. Bell, D. Comer, K. Bailie, G. Skibinski, L. G. Heaney, and M. D. Shields. 2015. "Epidermal Growth Factor Removal or Tyrphostin AG1478 Treatment Reduces Goblet Cells & Mucus Secretion of Epithelial Cells from Asthmatic Children Using the Air-Liquid Interface Model." PLoS One 10 (6): e0129546. https://doi.org/10.1371/journal.pone.0129546.
Perrais, M., P. Pigny, M. C. Copin, J. P. Aubert, and I. Van Seuningen. 2002. "Induction of MUC2 and MUC5AC mucins by factors of the epidermal growth factor (EGF) family is mediated by EGF receptor/Ras/Raf/extracellular signal-regulated kinase cascade and Sp1." J Biol Chem 277 (35): 32258-67. https://doi.org/10.1074/jbc.M204862200.
Shim, J. J., K. Dabbagh, I. F. Ueki, T. Dao-Pick, P. R. Burgel, K. Takeyama, D. C. Tam, and J. A. Nadel. 2001. "IL-13 induces mucin production by stimulating epidermal growth factor receptors and by activating neutrophils." Am J Physiol Lung Cell Mol Physiol 280 (1): L134-40. https://doi.org/10.1152/ajplung.2001.280.1.L134.
Song, L., H. Tang, D. Liu, J. Song, Y. Wu, S. Qu, and Y. Li. 2016. "The Chronic and Short-Term Effects of Gefinitib on Airway Remodeling and Inflammation in a Mouse Model of Asthma." Cell Physiol Biochem 38 (1): 194-206. https://doi.org/10.1159/000438621.
Takeyama, K., K. Dabbagh, H. M. Lee, C. Agustí, J. A. Lausier, I. F. Ueki, K. M. Grattan, and J. A. Nadel. 1999. "Epidermal growth factor system regulates mucin production in airways." Proc Natl Acad Sci U S A 96 (6): 3081-6. https://doi.org/10.1073/pnas.96.6.3081.
Takeyama, K., B. Jung, J. J. Shim, P. R. Burgel, T. Dao-Pick, I. F. Ueki, U. Protin, P. Kroschel, and J. A. Nadel. 2001. "Activation of epidermal growth factor receptors is responsible for mucin synthesis induced by cigarette smoke." Am J Physiol Lung Cell Mol Physiol 280 (1): L165-72. https://doi.org/10.1152/ajplung.2001.280.1.L165.
Takeyama, K., J. Tamaoki, M. Kondo, K. Isono, and A. Nagai. 2008. "Role of epidermal growth factor receptor in maintaining airway goblet cell hyperplasia in rats sensitized to allergen." Clin Exp Allergy 38 (5): 857-65. https://doi.org/10.1111/j.1365-2222.2008.02951.x.
Takezawa, K., T. Ogawa, S. Shimizu, and T. Shimizu. 2016. "Epidermal growth factor receptor inhibitor AG1478 inhibits mucus hypersecretion in airway epithelium." Am J Rhinol Allergy 30 (1): 1-6. https://doi.org/10.2500/ajra.2016.30.4263.
Val, S., E. Belade, I. George, J. Boczkowski, and A. Baeza-Squiban. 2012. "Fine PM induce airway MUC5AC expression through the autocrine effect of amphiregulin." Arch Toxicol 86 (12): 1851-9. https://doi.org/10.1007/s00204-012-0903-6.
Vallath, S., R. E. Hynds, L. Succony, S. M. Janes, and A. Giangreco. 2014. "Targeting EGFR signalling in chronic lung disease: therapeutic challenges and opportunities." Eur Respir J 44 (2): 513-22. https://doi.org/10.1183/09031936.00146413.
Wang, J., M. Zhu, L. Wang, C. Chen, and Y. Song. 2019. "Amphiregulin potentiates airway inflammation and mucus hypersecretion induced by urban particulate matter via the EGFR-PI3Kα-AKT/ERK pathway." Cell Signal 53: 122-131. https://doi.org/10.1016/j.cellsig.2018.10.002.
Yoshida, T., and R. M. Tuder. 2007. "Pathobiology of cigarette smoke-induced chronic obstructive pulmonary disease." Physiol Rev 87 (3): 1047-82. https://doi.org/10.1152/physrev.00048.2006.
Yu, H., Q. Li, V. P. Kolosov, J. M. Perelman, and X. Zhou. 2012. "Regulation of cigarette smoke-mediated mucin expression by hypoxia-inducible factor-1α via epidermal growth factor receptor-mediated signaling pathways." J Appl Toxicol 32 (4): 282-92. https://doi.org/10.1002/jat.1679.
Yu, H., X. Zhou, S. Wen, and Q. Xiao. 2012. "Flagellin/TLR5 responses induce mucus hypersecretion by activating EGFR via an epithelial cell signaling cascades." Exp Cell Res 318 (6): 723-31. https://doi.org/10.1016/j.yexcr.2011.12.016.
Yuan-Chen Wu, D., R. Wu, S. P. Reddy, Y. C. Lee, and M. M. Chang. 2007. "Distinctive epidermal growth factor receptor/extracellular regulated kinase-independent and -dependent signaling pathways in the induction of airway mucin 5B and mucin 5AC expression by phorbol 12-myristate 13-acetate." Am J Pathol 170 (1): 20-32. https://doi.org/10.2353/ajpath.2007.060452.